Tricarboxylic acid cycle in Clavibacter sepedonicus (Clavibacter michiganensis subsp. sepedonicus)

Class: Carbohydrate metabolism

Sub-pathway: oxaloacetate from (S)-malate (quinone route)
Step 1 of 1: Probable malate:quinone oxidoreductase, gene mqo (CMS0162), UniProt B0RIH2, EC 1.1.5.4
  (S)-malate + a quinone = a quinol + oxaloacetate [RHEA:46012]
  Cofactors: FAD
  Evidence for the pathway: by sequence model
